EC 4.2.3.32: levopimaradiene synthase

Reaction catalysed:
- (+)-copalyl diphosphate = abieta-8(14),12-diene + diphosphate
Comments:
- In Ginkgo, the enzyme catalyzes the initial cyclization step in the biosynthesis of ginkgolides, a structurally unique family of diterpenoids that are highly specific platelet-activating-factor receptor antagonists.
- Levopimaradiene is widely distributed in higher plants.
- In some species the enzyme also forms abietadiene, palustradiene, and neoabietadiene.
Class: Lyases (EC 4.-.-.-) > Carbon-oxygen lyases (EC 4.2.-.-) > Acting on phosphates (EC 4.2.3.-)
Rhea reactions: (+)-copalyl diphosphate = abieta-8(14),12-diene + diphosphate (RHEA:25548)
Cofactors recorded on its proteins: Mg(2+) (8), Mn(2+) (1)
Pathways recorded on its proteins:
- Terpene metabolism; oleoresin biosynthesis (7)
- Secondary metabolite biosynthesis; terpenoid biosynthesis (1)
- Terpene metabolism; ginkgolide biosynthesis (1)

Swiss-Prot proteins (8 in 7 organisms):
- Abies balsamea (Balsam fir) (Pinus balsamea): LAS (H8ZM70)
- Ginkgo biloba (Ginkgo) (Maidenhair tree): LPS (Q947C4)
- Picea abies (Norway spruce) (Picea excelsa): TPS-LAS (Q675L4)
- Picea sitchensis (Sitka spruce) (Pinus sitchensis): TPS-LAS (F2XFB2)
- Pinus banksiana (Jack pine) (Pinus divaricata): TPS-LAS1 (M4HXU6)
- Pinus contorta (Shore pine) (Lodgepole pine): TPS-LAS1 (M4HY05), TPS-LAS2 (M4HYC6)
- Pinus taeda (Loblolly pine): LPS (Q50EK2)
